Relations between molecules in a Homo sapiens pathway from Biofactoid.
These relations were computed from reaction records, so a cited paper may support only one of the underlying steps.

xanomeline affects TP53.

Genes (1): TP53
Small molecules (1): xanomeline

Pathway: p53 is regulated by aerobic glycolysis in cancer cells by the CtBP family of NADH-dependent transcriptional regulators.